Phenylglyoxylyl-CoA (cpd11203) in ModelSEED biochemistry

formula C29H36N7O18P3S, charge -4, mass 896.0; SMILES CC(C)(COP(=O)([O-])OP(=O)([O-])OC[C@H]1O[C@@H](n2cnc3c(N)ncnc32)[C@H](O)[C@@H]1OP(=O)([O-])[O-])[C@@H](O)C(=O)NCCC(=O)NCCSC(=O)C(=O)c1ccccc1; InChIKey FISPFQWSJIRGHD-SVHODSNWSA-J

KEGG C15524; MetaCyc CPD-7242

Formed in:
- H2O + 2 Chinone + Phenylacetyl-CoA => 2 Quinol + Phenylglyoxylyl-CoA (rxn04999, EC 1.17.5.1)
- H2O + Phenylacetyl-CoA + 2 Quinones <=> Phenylglyoxylyl-CoA + 2 Reduced-Quinones (rxn17148, EC 1.17.5.1)
- H2O + Phenylacetyl-CoA + 2 p-Benzosemiquinone <=> 2 H+ + 2 Quinol + Phenylglyoxylyl-CoA (rxn35636, EC 1.17.5.1)
- H2O + Phenylacetyl-CoA + 2 2-Demethylmenaquinone 8 <=> Phenylglyoxylyl-CoA + 2 2-Demethylmenaquinol 8 (rxn35637, EC 1.17.5.1)
- H2O + Phenylacetyl-CoA + 2 Demethylphylloquinone <=> Phenylglyoxylyl-CoA + 2 3-phytyl-1,4-naphtoquinol (rxn35638, EC 1.17.5.1)
- H2O + Phenylacetyl-CoA + 2 Ubiquinone-8 => Phenylglyoxylyl-CoA + 2 Ubiquinol-8 (rxn35639, EC 1.17.5.1)
- H2O + Phenylacetyl-CoA + 2 Ubiquinone-9 => Phenylglyoxylyl-CoA + 2 ubiquinol(9) (rxn35640, EC 1.17.5.1)
- H2O + Phenylacetyl-CoA + 2 Ubidecarenone => Phenylglyoxylyl-CoA + 2 ubiquinol(10) (rxn35641, EC 1.17.5.1)
- H2O + Phenylacetyl-CoA + 2 Quinones <=> 2 Phenylglyoxylyl-CoA (rxn47476, EC 1.17.5.1)
- H2O + Phenylacetyl-CoA + 2 Quinones <=> Phenylglyoxylyl-CoA (rxn60420)
Consumed in:
- H2O + Phenylglyoxylyl-CoA => CoA + H+ + Benzoylformate (rxn05047, EC 3.1.2.25)
- Phenylglyoxylyl-CoA + 2 Phytonadiol => H2O + Phenylacetyl-CoA + 2 Vitamin K1 (rxn35635, EC 1.17.5.1)